Pathway figure: Proposed schematic model showing how the crosstalk between healthy or oxidized/senescent red blood cells (RBCs) and immune cells may exert anti- and proatherogenic effects, respectively
Paper: Crosstalk between Red Blood Cells and the Immune System and Its Impact on Atherosclerosis. Brigitta Buttari, et al. Biomed Res Int. 2015;2015:616834. PMC4334626, Figure 1
Possible Homo sapiens genes, matched automatically to the figure's text: IL16, ICE1, TH

Caption: Proposed schematic model showing how the crosstalk between healthy or oxidized/senescent red blood cells (RBCs) and immune cells may exert anti- and proatherogenic effects, respectively. Human healthy RBCs release protein factors with the capacity to sustain T cell survival and to inhibit activation-induced T cell apoptosis. Healthy RBCs are also able to prevent a complete DC maturation in response to LPS, thus inducing phenotypic and functional characteristics typical of immature/tolerogenic DCs characterized by high IL-10 production. Healthy RBCs under noninflammatory conditions might promote a shift toward the anti-inflammatory M2 macrophage pathway. Thus, healthy RBCs may exert an immunomodulatory activity sustaining anti-inflammatory and antiatherogenic mechanisms. Under oxidative stress or store banking conditions, RBCs acquire an oxidized/senescent phenotype resulting in surface antigen modification or release of extracellular vesicles. In this way, oxidized/senescent RBCs or RBC-derived vesicles are capable of augment mitogen-driven T cell proliferation and apoptosis and determine a T helper 1 (Th1) proinflammatory and proatherogenic cytokine response. Oxidized/senescent RBCs, failing to control LPS-induced DC maturation, promote DC maturation toward a DC profile capable of inciting a proinflammatory Th1 cell response. Stored RBCs might polarize macrophages toward the classical M1 macrophage activation pathway associated with proinflammatory cytokine production. We propose that the oxidative injuries on RBCs likely represent dangerous signals for innate and adaptive immune cells, thus contributing or even triggering a damaging process worsening atherosclerotic disease.
